# TRADD
Organism: Homo sapiens
Identifier: Q15628
Protein name: Tumor necrosis factor receptor type 1-associated DEATH domain protein

Regulation collected from pathway and interaction resources:
1. TNFRSF1A (Tumor necrosis factor receptor superfamily member 1A) activates TRADD [CancerCellMap, Cui2007, DIP, DOMINO, HINT, HPRD, InnateDB, IntAct, KEGG, Lit-BM-17, MPPI, Macrophage, NetPath, SIGNOR, SPIKE, Wang; PMID 10634209, 12887920, 7758105, 8791485, 8943045, 19641494, 23955153, 9129204, 8565075, 8621670, 10795740, 11684708, 11934887, 12721308, 15115707, 15173123, 15247912, 15310755, 15465831, 16611992, 19524513, 19781631, 33961781, 8612133, 9916731, 15357952, 10187805, 11035039, 11821416, 18776134, 18939944, 21724995, 22297296, 24130170, 24758719, 27552911, 9082980, 9915703, 15725726, 9430227, 15485837, 21119000, 21741934, 21760970, 11502070, 21232017, 17145710]
2. FADD (FAS-associated death domain protein) acts on TRADD [BioGRID, CellTalkDB, Cui2007, DIP, HINT, HPRD, HuRI, InnateDB, IntAct, Lit-BM-17, Macrophage, NetPath, Wang; PMID 24686082, 8565075, 23955153, 10911999, 11112409, 11464215, 12107169, 12796506, 15761471, 21183682, 30561431, 8681376, 32296183, 12911633, 21724995, 14744432, 9430228, 12887920, 20203691, 21741934, 21760970]
3. RIPK1 (Receptor-interacting serine/threonine-protein kinase 1) acts on TRADD [Cui2007, DIP, DOMINO, HINT, HPRD, InnateDB, KEGG, Lit-BM-17, NetPath, PhosphoPoint, SPIKE, Wang; PMID 8612133, 16603398, 30561431, 21724995, 24735611, 12887920, 20203691, 21119000, 21741934]
4. TNF (Tumor necrosis factor) inhibits TRADD [CellTalkDB, HINT, InnateDB, NetPath, Reactome, SPIKE, Wang; PMID 32196115, 12887920, 19287455, 21822306, 22099304, 23955153, 30561431, 15485837, 17145710]
5. TNFRSF25 (Tumor necrosis factor receptor superfamily member 25) activates TRADD [BioGRID, Cui2007, HPRD, SIGNOR, Wang; PMID 21421854, 8934525, 14585074]
6. PRKDC (DNA-dependent protein kinase catalytic subunit) acts on TRADD [PhosphoPoint, SPIKE; PMID 14743216, 17145710]
7. TNFRSF10A (Tumor necrosis factor receptor superfamily member 10A) activates TRADD [HPRD, SPIKE, Wang; PMID 9430227, 9430228]
8. TNFRSF10B (Tumor necrosis factor receptor superfamily member 10B) activates TRADD [HPRD, SPIKE, Wang; PMID 9430227, 9430228]
9. TNFRSF21 (Tumor necrosis factor receptor superfamily member 21) activates TRADD [HPRD, SIGNOR; PMID 9714541, 14585074]
10. CFLAR (CASP8 and FADD-like apoptosis regulator) inhibits TRADD [NetPath, Wang; PMID 12887920]
11. DAPK1 (Death-associated protein kinase 1) acts on TRADD [HPRD, PhosphoPoint; PMID 12911633]
12. HIPK2 (Homeodomain-interacting protein kinase 2) acts on TRADD [HPRD, PhosphoPoint; PMID 11032752]
13. KRT14 (Keratin, type I cytoskeletal 14) inhibits TRADD [HPRD, SIGNOR; PMID 11684708]
14. KRT18 (Keratin, type I cytoskeletal 18) inhibits TRADD [HPRD, IntAct, Lit-BM-17, SPIKE; PMID 11684708]
15. TNFAIP3 (Tumor necrosis factor alpha-induced protein 3) inhibits (majority of sources) or activates TRADD [SPIKE, Wang; PMID 12654725]
16. Signalling regulators without a cited paper, each inhibits TRADD: BAG4 [Cui2007, Wang]; CYLD, S100B [Wang]
17. Signalling regulators without a cited paper, each activates TRADD: IL1R1, IL1RAP, RFFL [Wang]; PSMC3 [KEGG]
18. FOXO1 (Forkhead box protein O1) induces transcription of TRADD [TFactS; PMID 15632117]
19. FOXP3 (Forkhead box protein P3) regulates transcription of TRADD [HTRIdb; PMID 20554955]
20. hsa-miR-146;hsa-miR-146a targets the mRNA of TRADD [ncRDeathDB; PMID 25123132]
21. hsa-miR-146a-3p targets the mRNA of TRADD [ncRDeathDB; PMID 25123132]
22. Binding partners, no direction known: AKR1C2 [Cui2007, Wang]; CASP10 [NetPath, Wang; PMID 12887920]; CAV1 [NetPath, Wang; PMID 11112773]; CCAR2 [HINT, SPIKE; PMID 14743216, 30561431, 17145710]; DFFA [Cui2007, Wang]; DIABLO [Cui2007, Wang]; MADD [Cui2007, Wang]; MAVS [InnateDB, KEGG, Wang; PMID 18439848]; NGFR [HINT, HPRD; PMID 12604596, 34175311]; SQSTM1 [InnateDB, Wang; PMID 10356400]; STAT1 [CancerCellMap, HPRD, NetPath, SPIKE, Wang; PMID 10848577]; TANK [InnateDB, KEGG, Wang; PMID 21419663]; TRADD [HINT, HPRD, IntAct, Lit-BM-17, NetPath; PMID 11684708, 14743216, 30561431, 7758105, 8943045, 8621670, 10848577, 11112773, 12887920, 15485837, 20203691, 21741934, 21760970, 8565075, 8612133]; TRAF3 [HINT, HPRD, InnateDB, KEGG, SPIKE, Wang; PMID 18439848, 30561431, 8565075]; TRAF6 [Cui2007, Wang]; TRPC4AP [HPRD, InnateDB; PMID 14585990]

Intercellular roles and location: intracellular
SIGNOR pathways: Alzheimer; COVID-19 Causal Network; Death Receptor Signaling; Inhibition of Apoptosis; Mitochondrial Control of Apoptosis; NF-KB Canonical; P38 Signaling; SARS-COV APOPTOSIS; TNF-alpha Signaling
NetPath pathways: Tumor necrosis factor (TNF) alpha